TyrR1 regulon
Alteromonadales bacterium TW-7, RegPrecise 3

Biological process: Aromatic amino acid metabolism
Effector: Tyrosine; Phenylalanine
Regulator family: TyrR
Regulator locus tag: ATW7_09938
Regulog: TyrR1 - Alteromonadales
Regulator type: Transcription factor
Regulation mode: activator (repressor)
Size: 5 genes in 4 operons
Method: comparative genomics reconstruction; positions are relative to the first gene's start codon

Regulated operons:
Operon tyrA
  Sites: TCGTATTGATTAGTTTACTT at -71 (score 4.1); ATGTAAATATAGATTTACGA at -49 (score 5)
  tyrA (ATW7_05426): Chorismate mutase I (EC 5.4.99.5) / Cyclohexadienyl dehydrogenase (EC 1.3.1.12)(EC 1.3.1.43)
Operon phhA-phhB
  Sites: GTGTATTTAATTGTATACAC at -183 (score 4.7); GTGTAACTTTAAATTTACGA at -108 (score 5.2)
  phhA (ATW7_09356): Phenylalanine-4-hydroxylase (EC 1.14.16.1)
  phhB (ATW7_09351): Pterin-4-alpha-carbinolamine dehydratase (EC 4.2.1.96)
Operon tyrR1
  Site: TTGTCCAAAAATGTTTACAA at -88 (score 4.9)
  tyrR1 (ATW7_09938): Transcriptional regulator of aromatic amino acid biosynthesis and degradation, TyrR family
Operon tyrP
  Site: CTGTAAAATGTAAGTTACAT at -110 (score 4.7)
  tyrP (ATW7_05466): Tyrosine-specific transport protein
